MNXR203776: reaction in the MetaNetX namespace

Reaction: ITP (MNXM1103428) + amikacin (MNXM94423) = diphosphate (MNXM11) + 4'-inosinylylamikacin (MNXM1412703)
Mass and charge balanced.
Compounds:
- ITP (MNXM1103428; chebi:61402), C10H11N4O14P3, charge -4, SMILES O=C1NC=NC2=C1N=CN2[C@@H]1O[C@H](COP(=O)([O-])OP(=O)([O-])OP(=O)([O-])[O-])[C@@H](O)[C@H]1O
- amikacin (MNXM94423; chebi:84739), C22H47N5O13, charge 4, SMILES [NH3+]CC[C@H](O)C(=O)N[C@@H]1C[C@H]([NH3+])[C@@H](O[C@H]2O[C@H](C[NH3+])[C@@H](O)[C@H](O)[C@H]2O)[C@H](O)[C@H]1O[C@H]1O[C@H](CO)[C@@H](O)[C@H]([NH3+])[C@H]1O
- diphosphate (MNXM11; chebi:33019), HO7P2, charge -3, SMILES [H]OP(=O)([O-])OP(=O)([O-])[O-]
- 4'-inosinylylamikacin (MNXM1412703; chebi:233259), C32H57N9O20P, charge 3, SMILES [NH3+]CC[C@H](O)C(=O)N[C@@H]1C[C@H]([NH3+])[C@@H](O[C@H]2O[C@H](C[NH3+])[C@@H](OP(=O)([O-])OC[C@H]3O[C@@H](N4C=NC5=C4N=CNC5=O)[C@H](O)[C@@H]3O)[C@H](O)[C@H]2O)[C@H](O)[C@H]1O[C@H]1O[C@H](CO)[C@@H](O)[C@H]([NH3+])[C@H]1O

The same reaction in each source database:
- Rhea 83731: amikacin + ITP = 4'-inosinylylamikacin + diphosphate
